Text mining of the figure suggests these Homo sapiens genes: HK1, RRP1, HK2
Text mining of the figure suggests these Mus musculus genes: Hk1, Rrp1, Hk2

Caption: A simplified working model of the c-di-GMP signaling pathway in B. burgdorferi. Hk1 and Rrp1 are present in the same operon and are thought to comprise a TCS. The diguanylate cyclase activity of Rrp1 is dependent upon its phosphorylation state, which presumably occurs in the cell by its cognate sensor kinase, Hk1. PlzA, a c-di-GMP-binding protein, is hypothesized to affect multiple virulence characteristics in B. burgdorferi. PlzA has been shown to positively regulate BosR protein levels, which regulates rpoS expression. RpoS, in turn, induces expression of genes, such as ospC, which are known to be important for mammalian infection as well as for genes involved in chitobiose utilization, which was shown to be important for colonization in the tick. rpoS expression is also governed by the Hk2-Rrp2 TCS; thus, PlzA serves as the connector between both TCS in B. burgdorferi. There is also a possibility that the PlzA-c-di-GMP complex interacts with another target(s), mediating glycerol utilization, colony morphology, and chemotaxis. The levels of c-di-GMP are controlled by the opposing activities of Rrp1 and PdeA and PdeB, the phosphodiesterases in B. burgdorferi. PdeA is an EAL-domain PDE, which hydrolyzes c-di-GMP to pGpG as its major product, which is then subsequently hydrolyzed to GMP by nonspecific PDEs. PdeB contains a HD-GYP domain, which hydrolyzes c-di-GMP into pGpG transiently en route to 2 GMPs as the predominant end product. It is unknown if pGpG plays a role in regulating motility or any cellular function in B. burgdorferi. Abbreviations: AcP, acetyl phosphate. Thicker arrow next to PdeA indicates pGpG is the major hydrolysis product; thicker arrow next to PdeB indicates the major product of PdeB hydrolysis is 2 GMPs.
Paper: The cyclic-di-GMP signaling pathway in the Lyme disease spirochete, Borrelia burgdorferi. Elizabeth A. Novak, et al. Front Cell Infect Microbiol. 2014;4:56. PMC4013479, F1
Pathway figure: A simplified working model of the c-di-GMP signaling pathway in B
